A KEGG ortholog group

Pathways
- Mismatch repair (map03430)

Functional classification
- KEGG Orthology (KO) > Brite Hierarchies > Protein families: genetic information processing > DNA repair and recombination proteins
- Enzymes > 3. Hydrolases > 3.1  Acting on ester bonds > 3.1.11  Exodeoxyribonucleases producing 5'-phosphomonoesters > 3.1.11.6  exodeoxyribonuclease VII
- DNA repair and recombination proteins > Prokaryotic type > SSBR (single strand breaks repair) > MMR (mismatch excision repair) > DNA exonucleases

The ortholog described above: exodeoxyribonuclease VII small subunit
KEGG ortholog K03602
Symbol: xseB
EC: 3.1.11.6

Genes in model organisms
- Escherichia coli K-12 MG1655: xseB
- Bacillus subtilis subsp. subtilis 168: xseB
- Mycobacterium tuberculosis H37Rv: xseB
- Pseudomonas aeruginosa PAO1: xseB

Cross-references
- COG: COG1722
- GO: 0008855

References
- Vales LD et al. Subunit structure of Escherichia coli exonuclease VII. J Biol Chem 257:8799-805 (1982) PMID:6284744
